lead chloride
Rattus norvegicus, Comparative Toxicogenomics Database, MeSH C029891

Lead chloride results in increased expression of mRNA:
- Gabrd, Grin1, Nefh (PMID 19651682)
- Mt1a (PMID 19720107)

Lead chloride results in decreased expression of mRNA:
- Ncam1, St8sia2, St8sia4 (PMID 18499259)
- Gfap (PMID 19651682)

Lead chloride results in increased expression of protein:
- Hspa5 (PMID 19720107)
- Nos1 (PMID 24881885)

Lead chloride results in decreased expression of protein:
- Mcu (PMID 24881885)
- Ncam1 (PMID 18499259)

Lead chloride affects the localization of protein:
- Hspa5 (PMID 19720107)

Lead chloride results in decreased expression of protein modified form:
- Ncam1 (PMID 18499259)

Interactions in context:
- [lead chloride co-treated with Cadmium Chloride co-treated with Mercuric Chloride co-treated with sodium arsenite] results in increased activity of ACHE protein (PMID 36646412)
- [zinc chloride co-treated with Sodium Selenite] inhibits the reaction [[lead chloride co-treated with Cadmium Chloride co-treated with Mercuric Chloride co-treated with sodium arsenite] results in increased activity of ACHE protein] (PMID 36646412)
- [lead chloride co-treated with Cadmium Chloride co-treated with Mercuric Chloride co-treated with sodium arsenite] results in increased expression of CASP3 protein (PMID 36646412)
- [zinc chloride co-treated with lead chloride co-treated with Cadmium Chloride co-treated with Mercuric Chloride co-treated with sodium arsenite] results in increased expression of CASP3 protein (PMID 36646412)
- [lead chloride co-treated with Cadmium Chloride co-treated with Mercuric Chloride co-treated with sodium arsenite] results in decreased activity of CAT protein (PMID 36646412)
- Sodium Selenite inhibits the reaction [[lead chloride co-treated with Cadmium Chloride co-treated with Mercuric Chloride co-treated with sodium arsenite] results in decreased activity of CAT protein] (PMID 36646412)
- [zinc chloride co-treated with Sodium Selenite] inhibits the reaction [[lead chloride co-treated with Cadmium Chloride co-treated with Mercuric Chloride co-treated with sodium arsenite] results in decreased activity of CAT protein] (PMID 36646412)
- [lead chloride co-treated with Cadmium Chloride co-treated with Mercuric Chloride co-treated with sodium arsenite] results in decreased expression of HMOX1 protein (PMID 36646412)
- Sodium Selenite inhibits the reaction [[lead chloride co-treated with Cadmium Chloride co-treated with Mercuric Chloride co-treated with sodium arsenite] results in decreased expression of HMOX1 protein] (PMID 36646412)
- [zinc chloride co-treated with Sodium Selenite] inhibits the reaction [[lead chloride co-treated with Cadmium Chloride co-treated with Mercuric Chloride co-treated with sodium arsenite] results in decreased expression of HMOX1 protein] (PMID 36646412)
- [lead chloride co-treated with Cadmium Chloride co-treated with Mercuric Chloride co-treated with sodium arsenite] results in increased expression of IL6 protein (PMID 36646412)
- Sodium Selenite promotes the reaction [[lead chloride co-treated with Cadmium Chloride co-treated with Mercuric Chloride co-treated with sodium arsenite] results in increased expression of IL6 protein] (PMID 36646412)
- zinc chloride inhibits the reaction [Sodium Selenite promotes the reaction [[lead chloride co-treated with Cadmium Chloride co-treated with Mercuric Chloride co-treated with sodium arsenite] results in increased expression of IL6 protein]] (PMID 36646412)
- [lead chloride co-treated with Cadmium Chloride co-treated with Mercuric Chloride co-treated with sodium arsenite] results in increased expression of NFE2L2 protein (PMID 36646412)
- [Sodium Selenite co-treated with zinc chloride] inhibits the reaction [[lead chloride co-treated with Cadmium Chloride co-treated with Mercuric Chloride co-treated with sodium arsenite] results in increased expression of NFE2L2 protein] (PMID 36646412)
- [lead chloride co-treated with Cadmium Chloride co-treated with Mercuric Chloride co-treated with sodium arsenite] results in increased expression of TNF protein (PMID 36646412)
- Sodium Selenite affects the reaction [[lead chloride co-treated with Cadmium Chloride co-treated with Mercuric Chloride co-treated with sodium arsenite] results in increased expression of TNF protein] (PMID 36646412)
- [Sodium Selenite co-treated with zinc chloride] affects the reaction [[lead chloride co-treated with Cadmium Chloride co-treated with Mercuric Chloride co-treated with sodium arsenite] results in increased expression of TNF protein] (PMID 36646412)
- zinc chloride inhibits the reaction [[lead chloride co-treated with Cadmium Chloride co-treated with Mercuric Chloride co-treated with sodium arsenite] results in increased expression of TNF protein] (PMID 36646412)
- [Hydrocarbons, Chlorinated co-treated with Cadmium Chloride co-treated with lead chloride] results in increased expression of TSHB protein (PMID 12011480)

Effects on cell and tissue processes:
- [lead chloride co-treated with Cadmium Chloride co-treated with Mercuric Chloride co-treated with sodium arsenite] results in increased detection of oxidative stress, in Cerebral Cortex (PMID 36646412)
- [lead chloride co-treated with Cadmium Chloride co-treated with Mercuric Chloride co-treated with sodium arsenite] results in increased detection of oxidative stress, in Cerebellum (PMID 36646412)
- [[lead chloride co-treated with Cadmium Chloride co-treated with Mercuric Chloride co-treated with sodium arsenite] results in increased detection of oxidative stress] which results in increased abundance of Malondialdehyde, in Cerebral Cortex (PMID 36646412)
- [[lead chloride co-treated with Cadmium Chloride co-treated with Mercuric Chloride co-treated with sodium arsenite] results in increased detection of oxidative stress] which results in increased abundance of Malondialdehyde, in Cerebellum (PMID 36646412)
- [[lead chloride co-treated with Cadmium Chloride co-treated with Mercuric Chloride co-treated with sodium arsenite] results in increased detection of oxidative stress] which results in increased abundance of Nitric Oxide, in Cerebral Cortex (PMID 36646412)
- [[lead chloride co-treated with Cadmium Chloride co-treated with Mercuric Chloride co-treated with sodium arsenite] results in increased detection of oxidative stress] which results in increased abundance of Nitric Oxide, in Cerebellum (PMID 36646412)
- Sodium Selenite inhibits the reaction [[[lead chloride co-treated with Cadmium Chloride co-treated with Mercuric Chloride co-treated with sodium arsenite] results in increased detection of oxidative stress] which results in increased abundance of Malondialdehyde], in Cerebral Cortex (PMID 36646412)
- Sodium Selenite inhibits the reaction [[[lead chloride co-treated with Cadmium Chloride co-treated with Mercuric Chloride co-treated with sodium arsenite] results in increased detection of oxidative stress] which results in increased abundance of Nitric Oxide], in Cerebellum (PMID 36646412)
- [zinc chloride co-treated with Sodium Selenite] inhibits the reaction [[[lead chloride co-treated with Cadmium Chloride co-treated with Mercuric Chloride co-treated with sodium arsenite] results in increased detection of oxidative stress] which results in increased abundance of Malondialdehyde], in Cerebral Cortex (PMID 36646412)
- [zinc chloride co-treated with Sodium Selenite] inhibits the reaction [[[lead chloride co-treated with Cadmium Chloride co-treated with Mercuric Chloride co-treated with sodium arsenite] results in increased detection of oxidative stress] which results in increased abundance of Nitric Oxide], in Cerebral Cortex (PMID 36646412)
- [zinc chloride co-treated with Sodium Selenite] inhibits the reaction [[[lead chloride co-treated with Cadmium Chloride co-treated with Mercuric Chloride co-treated with sodium arsenite] results in increased detection of oxidative stress] which results in increased abundance of Nitric Oxide], in Cerebellum (PMID 36646412)
- zinc chloride inhibits the reaction [[[lead chloride co-treated with Cadmium Chloride co-treated with Mercuric Chloride co-treated with sodium arsenite] results in increased detection of oxidative stress] which results in increased abundance of Malondialdehyde], in Cerebellum (PMID 36646412)
- [lead chloride co-treated with Cadmium Chloride co-treated with Mercuric Chloride co-treated with sodium arsenite] affects glutathione metabolic process, in Cerebral Cortex (PMID 36646412)
- [lead chloride co-treated with Cadmium Chloride co-treated with Mercuric Chloride co-treated with sodium arsenite] affects glutathione metabolic process, in Cerebellum (PMID 36646412)
- [[lead chloride co-treated with Cadmium Chloride co-treated with Mercuric Chloride co-treated with sodium arsenite] affects glutathione metabolic process] which results in decreased abundance of Glutathione, in Cerebral Cortex (PMID 36646412)
- [[lead chloride co-treated with Cadmium Chloride co-treated with Mercuric Chloride co-treated with sodium arsenite] affects glutathione metabolic process] which results in decreased abundance of Glutathione, in Cerebellum (PMID 36646412)
- Sodium Selenite inhibits the reaction [[[lead chloride co-treated with Cadmium Chloride co-treated with Mercuric Chloride co-treated with sodium arsenite] affects glutathione metabolic process] which results in decreased abundance of Glutathione], in Cerebral Cortex (PMID 36646412)
- Sodium Selenite inhibits the reaction [[[lead chloride co-treated with Cadmium Chloride co-treated with Mercuric Chloride co-treated with sodium arsenite] affects glutathione metabolic process] which results in decreased abundance of Glutathione], in Cerebellum (PMID 36646412)
- [zinc chloride co-treated with Sodium Selenite] inhibits the reaction [[[lead chloride co-treated with Cadmium Chloride co-treated with Mercuric Chloride co-treated with sodium arsenite] affects glutathione metabolic process] which results in decreased abundance of Glutathione], in Cerebral Cortex (PMID 36646412)
- [zinc chloride co-treated with Sodium Selenite] inhibits the reaction [[[lead chloride co-treated with Cadmium Chloride co-treated with Mercuric Chloride co-treated with sodium arsenite] affects glutathione metabolic process] which results in decreased abundance of Glutathione], in Cerebellum (PMID 36646412)
- Adrenomedullin inhibits the reaction [lead chloride results in increased lipid catabolic process], in Liver (PMID 17503410)
- lead chloride results in increased lipid catabolic process, in Liver (PMID 17503410)
